Protein: TRIM21 (tripartite motif containing 21)
Species: Homo sapiens
Database: PhosphoSitePlus regulatory sites
Protein type: EC 6.3.2.-; Ligase; UBIQUITIN LIGASE; Ubiquitin conjugating system; Ubiquitin ligase
UniProt: P19474

Modified sites with a known effect (4):
- K351 acetylation: WEVDVTGkEAWDLGV | function: enzymatic activity, induced | note: SIRT5 inhibits TRIM21 activity by deacetylation | PMID 35770730
- K385 acetylation: WTIWLWNkQKYEAGT | domain SPRY | function: molecular association, regulation | protein binding: TRIM21 (disrupted) | note: induces the antibody-dependent intracellular neutralization (ADIN) of the nonenveloped DNA virus adenovirus (AdV) type 5 ; Hyperacetylation of TRIM21 bLocks dimerization and ubiquitinalion | PMID 32796032
- K387 acetylation: IWLWNKQkYEAGTYP | domain SPRY | function: molecular association, regulation | protein binding: TRIM21 (disrupted) | note: induces the antibody-dependent intracellular neutralization (ADIN) of the nonenveloped DNA virus adenovirus (AdV) type 5 ; Hyperacetylation of TRIM21 bLocks dimerization and ubiquitinalion | PMID 32796032
- Y393 phosphorylation: QKYEAGTyPQTPLHL | domain SPRY | function: activity, induced; molecular association, regulation | protein binding: IRF3 (induced) | PMID 22479513
